Glycan: beta-Glycosylated WTA
KEGG glycan G13170
Also called: (Glc)1 (GlcNAc)1 (Gro)1 (ManNAc)1 (Rib-ol)2 (*)1 (P)3 (PP-Und)1

[Properties]
- Composition: (Glc)1 (GlcNAc)1 (Gro)1 (ManNAc)1 (Rib-ol)2 (*)1 (P)3 (PP-Und)1

[Pathways]
- Teichoic acid biosynthesis (map00552)

[Comment]
- Same as: C21869

[References]
- Brown S et al. Wall teichoic acids of gram-positive bacteria. Annu Rev Microbiol 67:313-36 (2013) PMID:24024634
